Entpd1 (MGI:MGI:102805)
Organism: Mus musculus
Type: Gene Ontology causal activity model

Annotated activities:
- Entpd1 acts causally upstream of or within purine ribonucleoside diphosphate catabolic process [direct assay: PMID 11929769]
- Entpd1 acts causally upstream of or within G protein-coupled receptor signaling pathway [direct assay: PMID 11929769]
- Entpd1 acts causally upstream of or within platelet activation [direct assay: PMID 11929769]
- Entpd1 has nucleoside diphosphate phosphatase activity [direct assay: PMID 11929769]
- Entpd1 has ribonucleoside triphosphate phosphatase activity [direct assay: PMID 11929769]
Other statements:
- Entpd1 (located in basement membrane) [direct assay: PMID 11929769]